MNXR204939: reaction in the MetaNetX namespace

Reaction: Glucomannan (MNXM1108025) [side 1] = Glucomannan (MNXM1108025) [side 2]
Mass and charge balanced. Transport between compartments.
Compounds:
- Glucomannan (MNXM1108025; sabiorkM:5819), C24H42O21, charge 0, SMILES OC[C@H]1O[C@@H](O)[C@@H](O)[C@@H](O)C1O[C@@H]1O[C@H](CO)[C@@H](O[C@@H]2O[C@H](CO)[C@@H](O[C@@H]3O[C@H](CO)[C@@H](O)[C@H](O)[C@@H]3O)[C@H](O)[C@H]2O)[C@H](O)[C@@H]1O

The same reaction in each source database:
- VMH GLCMANNANtex: Konjac glucomannan [extracellular] => Konjac glucomannan [periplasm]
